A KEGG ortholog group

## Reactions catalysed
- (S)-Corytuberine + S-Adenosyl-L-methionine <=> Magnoflorine + S-Adenosyl-L-homocysteine (R08791)
- S-Adenosyl-L-methionine + (S)-Reticuline <=> S-Adenosyl-L-homocysteine + (S)-Tembetarine (R11595)

## Pathways
- Isoquinoline alkaloid biosynthesis (map00950)
- Biosynthesis of secondary metabolites (map01110)

## Functional classification
- Enzymes > 2. Transferases > 2.1  Transferring one-carbon groups > 2.1.1  Methyltransferases > 2.1.1.337  this ortholog

The ortholog described above: reticuline N-methyltransferase
KEGG ortholog K21580
Symbol: RNMT
EC: 2.1.1.337

## References
- Morris JS and Facchini PJ. Isolation and Characterization of Reticuline N-Methyltransferase Involved in Biosynthesis of the Aporphine Alkaloid Magnoflorine in Opium Poppy. J Biol Chem 291:23416-23427 (2016) doi:10.1074/jbc.M116.750893
